MNXR133559: carbonyl reductase (NADPH)

Reaction: cyclohex-2-en-1-ol + NADP(+) = H(+) + cyclohex-2-enone + NADPH
Mass and charge balanced.
EC numbers: 1.1.1; 1.1.1.184 (carbonyl reductase (NADPH)); 1.1.1.62 (17beta-estradiol 17-dehydrogenase)

The same reaction in each source database:
- SABIO-RK 7935: NADP+ + Cyclohex-2-en-1-ol = H+ + NADPH + Cyclohex-2-enone
